Caption: Caprolactam degradation pathway: green boxes indicate metabolites detected on the pathway but with no statistically significant differences between groups, while red boxes indicate metabolites detected and highly expressed on the pathway with statistically significant differences between groups
Paper: Periodontitis biomarkers through thermal desorption-gas chromatography-mass spectrometry analysis. Qin Liang, et al. Front Dent Med. 2025 Nov 24;6(NA). PMC12682746, F9
Pathway figure: Periodontitis biomarkers through thermal desorption-gas chromatography-mass spectrometry analysis
